Pathway figure: The molecular mechanism by which BMAL1 regulates the expression of MMP9
Paper: Circadian protein BMAL1 promotes breast cancer cell invasion and metastasis by up-regulating matrix metalloproteinase9 expression. Jian Wang, et al. Cancer Cell Int. 2019;19:182. PMC6636133, F6
Possible Homo sapiens genes, matched automatically to the figure's text: RELA, SYT1, GORASP1, WNK1, CD40, ARHGEF7, ASCC1, H3P40, MMP9, BMAL1, NFKB1, CREBBP, EIF4E, OPN1LW, PAG1, PCBP4, CP

Caption: The molecular mechanism by which BMAL1 regulates the expression of MMP9. BMAL1 activated the NF-κB signaling pathway by increasing the phosphorylation of IκB in the cytoplasm. And then in the nucleus BMAL1 recruit CBP to promote the acetylation level of p65, further activating the transcriptional activity of p65, resulting in the up-regulating the expression of MMP9
